MNXR115419: DNA-deoxyinosine glycosylase

Reaction: a hypoxanthine in DNA (MNXM17373) + H2O (WATER) = an apyrimidinic site in DNA (MNXM728957) + hypoxanthine (MNXM732487)
Mass and charge balanced.
Compounds:
- a hypoxanthine in DNA (MNXM17373; metacycM:DNA-With-Hypoxanthines), C10H10N4O10P2*2, charge -2, SMILES [*]OP(=O)([O-])OC[C@H]1O[C@@H](N2C=NC3=C2N=CNC3=O)C[C@@H]1OP(=O)([O-])O[*]
- H2O (WATER; mnx:WATER), H2O, charge 0, SMILES [H]O[H]
- an apyrimidinic site in DNA (MNXM728957; metacycM:DNA-containing-a-Apyrimidinic-Sites), C5H8O10P2*2, charge -2, SMILES [*]OP(=O)([O-])OC[C@H]1O[C@@H](O)C[C@@H]1OP(=O)([O-])O[*]
- hypoxanthine (MNXM732487; chebi:17368), C5H4N4O, charge 0, SMILES O=C1NC=NC2=C1NC=N2
EC numbers: 3.2.2.15 (DNA-deoxyinosine glycosylase)

The same reaction in each source database:
- MetaCyc 3.2.2.15-RXN: a hypoxanthine in DNA + H2O => an apurinic site within DNA + hypoxanthine
